Cysteine and methionine metabolism in Zymomonas mobilis
Subsystem of Zymomonas mobilis ZM4 (BioModels BIOMD0000001088), a genome-scale metabolic model of Zymomonas mobilis. It holds 22 reactions and 13 genes.
The model assigns no subsystems; reactions are grouped by the KEGG pathway of their KEGG reaction, so a group may be only a fragment of its pathway.

1. homoserine O-acetyltransferase, EC 2.3.1.31
   Acetyl-CoA; Acetyl coenzyme A + L-Homoserine; 2-Amino-4-hydroxybutyric acid => CoA; Coenzyme A; CoA-SH + O-Acetyl-L-homoserine; O-Acetylhomoserine  (cytoplasm)
   Genes: Q5NR05 [ZMO0225]

2. cystathionine gamma-synthase, EC 2.5.1.48
   L-Cysteine; L-2-Amino-3-mercaptopropionic acid + O-Acetyl-L-homoserine; O-Acetylhomoserine => Acetate; Acetic acid; Ethanoic acid + H+;Hydron + L-Cystathionine  (cytoplasm)

3. cysteine synthase, EC 2.5.1.47
   Thiosulfate; Hyposulfite + O-Acetyl-L-serine; O3-Acetyl-L-serine <=> Acetate; Acetic acid; Ethanoic acid + 2 H+;Hydron + S-Sulfo-L-cysteine  (cytoplasm)
   Genes: Q5NPI8 [ZMO0748] and Q5NPB5 [ZMO0821]

4. cystathionine gamma-synthase, EC 2.5.1.48
   Hydrogen sulfide; Hydrogen-sulfide; H2S; Sulfide + O-Succinyl-L-homoserine; O4-Succinyl-L-homoserine; O-Succinylhomoserine <=> Succinate; Succinic acid; Butanedionic acid; Ethylenesuccinic acid + H+;Hydron + L-Homocysteine; L-2-Amino-4-mercaptobutyric acid; Homocysteine  (cytoplasm)

5. cystathionine gamma-synthase, EC 2.5.1.48
   Succinate; Succinic acid; Butanedionic acid; Ethylenesuccinic acid + H+;Hydron + L-Cystathionine <=> L-Cysteine; L-2-Amino-3-mercaptopropionic acid + O-Succinyl-L-homoserine; O4-Succinyl-L-homoserine; O-Succinylhomoserine  (cytoplasm)

6. cystathionine beta-lyase, EC 4.4.1.8
   H2O;Water + L-Cysteine; L-2-Amino-3-mercaptopropionic acid <=> Ammonia; NH3 + Pyruvate; Pyruvic acid; 2-Oxopropanoate; 2-Oxopropanoic acid; Pyroracemic acid + Hydrogen sulfide; Hydrogen-sulfide; H2S; Sulfide  (cytoplasm)
   Genes: Q5NQQ3 [ZMO0327]

7. cysteine synthase, EC 2.5.1.47
   Hydrogen sulfide; Hydrogen-sulfide; H2S; Sulfide + O-Acetyl-L-serine; O3-Acetyl-L-serine => Acetate; Acetic acid; Ethanoic acid + H+;Hydron + L-Cysteine; L-2-Amino-3-mercaptopropionic acid  (cytoplasm)
   Genes: Q5NPI8 [ZMO0748] and Q5NPB5 [ZMO0821]

8. homoserine dehydrogenase, EC 1.1.1.3
   NAD+; NAD; Nicotinamide adenine dinucleotide; DPN; Diphosphopyridine nucleotide; Nadide; beta-NAD+ + L-Homoserine; 2-Amino-4-hydroxybutyric acid <=> NADH; DPNH; Reduced nicotinamide adenine dinucleotide + H+;Hydron + L-Aspartate 4-semialdehyde; Aspartate beta-semialdehyde; L-Aspartic 4-semialdehyde  (cytoplasm)
   Genes: Q5NQ98 [ZMO0483]

9. homoserine dehydrogenase, EC 1.1.1.3
   NADP+; NADP; Nicotinamide adenine dinucleotide phosphate; beta-Nicotinamide adenine dinucleotide phosphate; TPN; Triphosphopyridine nucleotide; beta-NADP+ + L-Homoserine; 2-Amino-4-hydroxybutyric acid <=> NADPH; TPNH; Reduced nicotinamide adenine dinucleotide phosphate + H+;Hydron + L-Aspartate 4-semialdehyde; Aspartate beta-semialdehyde; L-Aspartic 4-semialdehyde  (cytoplasm)
   Genes: Q5NQ98 [ZMO0483]

10. aspartate-semialdehyde dehydrogenase, EC 1.2.1.11
   NADPH; TPNH; Reduced nicotinamide adenine dinucleotide phosphate + H+;Hydron + 4-Phospho-L-aspartate; L-4-Aspartyl phosphate => NADP+; NADP; Nicotinamide adenine dinucleotide phosphate; beta-Nicotinamide adenine dinucleotide phosphate; TPN; Triphosphopyridine nucleotide; beta-NADP+ + Orthophosphate; Phosphate; Phosphoric acid; Orthophosphoric acid + L-Aspartate 4-semialdehyde; Aspartate beta-semialdehyde; L-Aspartic 4-semialdehyde  (cytoplasm)
   Genes: Q5NMM9 [ZMO1407]

11. aspartate aminotransferase, EC 2.6.1.1
   2-Oxoglutarate; Oxoglutaric acid; 2-Ketoglutaric acid; alpha-Ketoglutaric acid + H+;Hydron + L-Cysteate; L-Cysteic acid; 3-Sulfoalanine; 2-Amino-3-sulfopropionic acid <=> L-Glutamate; L-Glutamic acid; L-Glutaminic acid; Glutamate + 3-Sulfopyruvate; 3-Sulfopyruvic acid  (cytoplasm)
   Genes: Q5NQN8 [ZMO0342]

12. aspartate aminotransferase, EC 2.6.1.1
   2-Oxoglutarate; Oxoglutaric acid; 2-Ketoglutaric acid; alpha-Ketoglutaric acid + L-Cysteine; L-2-Amino-3-mercaptopropionic acid <=> L-Glutamate; L-Glutamic acid; L-Glutaminic acid; Glutamate + Mercaptopyruvate; 3-Mercaptopyruvic acid; 3-Mercaptopyruvate  (cytoplasm)
   Genes: Q5NQN8 [ZMO0342]

13. 3-mercaptopyruvate sulfurtransferase, EC 2.8.1.2
   Thioredoxin; Reduced thioredoxin + Mercaptopyruvate; 3-Mercaptopyruvic acid; 3-Mercaptopyruvate => Pyruvate; Pyruvic acid; 2-Oxopropanoate; 2-Oxopropanoic acid; Pyroracemic acid + Hydrogen sulfide; Hydrogen-sulfide; H2S; Sulfide + Thioredoxin disulfide; Oxidized thioredoxin; Thioredoxin sulfide  (cytoplasm)
   Genes: Q5NMH6 [ZMO1460]

14. aspartate aminotransferase, EC 2.6.1.1
   2-Oxoglutarate; Oxoglutaric acid; 2-Ketoglutaric acid; alpha-Ketoglutaric acid + H+;Hydron + 3-Sulfino-L-alanine; L-Cysteinesulfinic acid; 3-Sulphino-L-alanine; 3-Sulfinoalanine => L-Glutamate; L-Glutamic acid; L-Glutaminic acid; Glutamate + 3-Sulfinylpyruvate; 3-Sulfinopyruvate  (cytoplasm)
   Genes: Q5NQN8 [ZMO0342]

15. 5-methyltetrahydropteroyltriglutamate-homocysteine methyltransferase, EC 2.1.1.14
   4 H+;Hydron + L-Homocysteine; L-2-Amino-4-mercaptobutyric acid; Homocysteine + 5-Methyltetrahydropteroyltri-L-glutamate => L-Methionine; Methionine; L-2-Amino-4methylthiobutyric acid + Tetrahydropteroyltri-L-glutamate; (6S)-H4PteGlu3  (cytoplasm)
   Genes: Q5NNT6 [ZMO1000]

16. S-adenosylmethionine synthetase, EC 2.5.1.6
   H2O;Water + ATP; Adenosine 5'-triphosphate + L-Methionine; Methionine; L-2-Amino-4methylthiobutyric acid => Orthophosphate; Phosphate; Phosphoric acid; Orthophosphoric acid + Diphosphate; Diphosphoric acid; Pyrophosphate; Pyrophosphoric acid; PPi + S-Adenosyl-L-methionine; S-Adenosylmethionine; AdoMet; SAM  (cytoplasm)
   Genes: Q5NQV7 [ZMO0273]

17. cystathionine gamma-synthase, EC 2.5.1.48
   H2O;Water + O-Succinyl-L-homoserine; O4-Succinyl-L-homoserine; O-Succinylhomoserine => Ammonia; NH3 + Succinate; Succinic acid; Butanedionic acid; Ethylenesuccinic acid + H+;Hydron + 2-Oxobutanoate; 2-Ketobutyric acid; 2-Oxobutyric acid; 2-Oxobutyrate; 2-Oxobutanoic acid; alpha-Ketobutyric acid; alpha-Ketobutyrate  (cytoplasm)

18. 5-methyltetrahydrofolate-homocysteine methyltransferase, EC 2.1.1.13
   L-Homocysteine; L-2-Amino-4-mercaptobutyric acid; Homocysteine + 5-Methyltetrahydrofolate => L-Methionine; Methionine; L-2-Amino-4methylthiobutyric acid + H+;Hydron + Tetrahydrofolate; 5,6,7,8-Tetrahydrofolate; Tetrahydrofolic acid; THF; (6S)-Tetrahydrofolate; (6S)-Tetrahydrofolic acid; (6S)-THFA  (cytoplasm)
   Genes: Q5NLP1 [ZMO1745]

19. cystathionine beta-lyase, EC 4.4.1.8
   H2O;Water + L-Cystathionine => Ammonia; NH3 + Pyruvate; Pyruvic acid; 2-Oxopropanoate; 2-Oxopropanoic acid; Pyroracemic acid + L-Homocysteine; L-2-Amino-4-mercaptobutyric acid; Homocysteine  (cytoplasm)
   Genes: Q5NQQ3 [ZMO0327]

20. aspartate kinase, EC 2.7.2.4
   ATP; Adenosine 5'-triphosphate + L-Aspartate; L-Aspartic acid; 2-Aminosuccinic acid; L-Asp => ADP; Adenosine 5'-diphosphate + 4-Phospho-L-aspartate; L-4-Aspartyl phosphate  (cytoplasm)
   Genes: Q5NLY3 [ZMO1653]

21. denosylhomocysteinase, EC 3.3.1.1
   H2O;Water + S-Adenosyl-L-homocysteine; S-Adenosylhomocysteine => L-Homocysteine; L-2-Amino-4-mercaptobutyric acid; Homocysteine + Adenosine  (cytoplasm)
   Genes: Q5NR48 [ZMO0182]

22. methylthioadenosine nucleosidase, EC 3.2.2.16
   H2O;Water + 5'-Methylthioadenosine; Methylthioadenosine; S-Methyl-5'-thioadenosine; 5-Methylthioadenosine; 5'-Deoxy-5'-(methylthio)adenosine; Thiomethyladenosine; MTA => Adenine; 6-Aminopurine + 5-Methylthio-D-ribose; S-Methyl-5-thio-D-ribose  (cytoplasm)